Regulon: SO0193 regulon
Species: Shewanella sp MR-4
Database: RegPrecise 3
Biological process: Fatty acid metabolism
Regulator family: TetR
Regulator locus tag: Shewmr4_0172
Regulog: SO0193 - Shewanellaceae
Regulator type: Transcription factor
Regulation mode: repressor
Size: 2 genes in 1 operons
Method: comparative genomics reconstruction; positions are relative to the first gene's start codon

Regulated operons:
Operon SO0193-lplT
  Site: ATTTTGAACGTTGTTTTTTAT at -66 (score 6.2)
  SO0193 (Shewmr4_0172): fatty acid metabolism/phospholipid synthesis transcriptional regulator, TetR family
  lplT (Shewmr4_0173): Lysophospholipid transporter LplT / 2-acylglycerophosphoethanolamine acyltransferase (EC 2.3.1.40) / Acyl-[acyl-carrier-protein] synthetase (EC 6.2.1.20)
